EC 3.5.3.16: methylguanidinase (BRENDA)
Reaction: Methylguanidine + H2O = methylamine + Urea
Class: Hydrolases > Acting on carbon-nitrogen bonds, other than peptide bonds > In linear amidines
Synonyms: methylguanidine hydrolase, methylguanidine-decomposing enzyme
MetaCyc pathways: creatinine degradation III

Protein in Alcaligenes sp.: N-42 [Nakajima 1980]
Natural substrates and products in Alcaligenes sp.: methylguanidine + H2O -> methylamine + urea [Nakajima 1980]
Substrates and products in Alcaligenes sp.: agmatine + H2O -> ? (slight hydrolysis, 1.3% of the natural substrate methylguanidine) [Nakajima 1980]; ethylguanidine + H2O -> ethylamine + urea (slight hydrolysis, 1.3% of the natural substrate methylguanidine) [Nakajima 1980]; guanidine + H2O -> NH3 + urea (slight hydrolysis, 1.3% of the natural substrate methylguanidine) [Nakajima 1980]; no hydrolysis of guanidino compounds with carboxyl group [Nakajima 1980]; n-butylguanidine + H2O -> n-butylamine + urea (slight hydrolysis, 1.3% of the natural substrate methylguanidine) [Nakajima 1980]; n-propylguanidine + H2O -> n-propylamine + urea (slight hydrolysis, 1.3% of the natural substrate methylguanidine) [Nakajima 1980]
Specific activity in Alcaligenes sp.: 102 µmol/min/mg [Nakajima 1980]
Application in Alcaligenes sp.: medicine (useful as a means of detoxication and/or assay of methylguanidine in body fluids) [Nakajima 1980]

Protein in Alcaligenes sp. N-42: N-42 [Nakajima 1980]
Natural substrates and products in Alcaligenes sp. N-42: methylguanidine + H2O -> methylamine + urea [Nakajima 1980]
Substrates and products in Alcaligenes sp. N-42: ethylguanidine + H2O -> ethylamine + urea (slight hydrolysis, 1.3% of the natural substrate methylguanidine) [Nakajima 1980]; no hydrolysis of guanidino compounds with carboxyl group [Nakajima 1980]; n-butylguanidine + H2O -> n-butylamine + urea (slight hydrolysis, 1.3% of the natural substrate methylguanidine) [Nakajima 1980]; n-propylguanidine + H2O -> n-propylamine + urea (slight hydrolysis, 1.3% of the natural substrate methylguanidine) [Nakajima 1980]

References:
[Nakajima 1980] Nakajima, M.; Shirokane, Y.; Mizusawa, K. A new amidinohydrolase, methylguanidine amidinohydrolase from Alcaligenes sp. N-42 (1980), FEBS Lett., 110, 43-46.